Relations of Homo sapiens ACAT2 in PathBank, through Pathway Commons
Pathway Commons derived these pairs by rule from the database's reactions. Any PMIDs belong to those reactions, and may not test the pair.

ACAT2 catalyses a step that follows the step catalysed by ACLY [PMID 1371749, 2295639, 7911016, 9380443, 15733928, 22102020 and 6 more]; ACOT12 [PMID 238571, 2901103, 10843999, 14086739]; ACSS2 [PMID 7911016, 9380443, 10843999, 12623130, 15733928]; ALAS1 [PMID 2095458, 15733928]; BAAT [PMID 9153233, 10092594, 10578051, 10817395, 10884298, 10944470 and 7 more]; COASY [PMID 11923312, 15733928]; CRAT [PMID 3759988, 7829107, 8584017, 11108725, 11257506, 12526798 and 1 more]; CS; DLAT [PMID 2198287, 15733928]; GCAT [PMID 15733928]; GLYAT [PMID 15733928]; GNPNAT1 [PMID 15733928]; GPAM [PMID 15733928]; HMGCS1 [PMID 1358203, 7913309, 15733928]; PDHA1; PDHB; PPT1; SUCLG1; SUCLG2.
ACAT2 catalyses a step that precedes the step catalysed by ACOT12 [PMID 238571, 2901103, 6109001, 10843999, 14086739, 15733928 and 2 more]; ACSM2B; ACSS2 [PMID 7911016, 9380443, 10843999, 12623130, 15733928]; CRAT [PMID 7654220, 7829107, 11108725, 12526798, 15464416, 15733928]; CS; DLAT [PMID 2198287, 15733928]; GCAT [PMID 15733928]; GNPNAT1 [PMID 15733928]; HMGCS1 [PMID 1358203, 7911016, 7913309, 9380443, 15733928]; PDHA1; PDHB; SLC27A2 [PMID 7911016, 8584017, 9380443, 9784915, 10198260, 10479480 and 15 more]; SUCLG1; SUCLG2.